Organism: Homo sapiens

Steps in order:

Step 1: Formation of the MCC complex
CDC20 + BUB3 + BUB1B + Activated MAD2L1 => hBUBR1:hBUB3:MAD2*:CDC20 complex
Takes place in: cytosol
Upon release from the kinetochore, Mad2 associates with Cdc20, hBUBR1, and hBUB3 to form the Mitotic Checkpoint Complex (MCC). Assembly of this complex does not depend on kinetochores but this complex can only inhibit APC/C that has undergone mitotic modifications.
Where:
  hBUBR1:hBUB3:MAD2*:CDC20 complex = complex of CDC20, BUB1B, BUB3, Activated MAD2L1
PMID: 11535616
Follows, from another pathway: Release of activated MAD2 from kinetochores
Followed by: step 2

Step 2: Binding of the MCC complex to the APC/C complex
phosphorylated anaphase promoting complex (APC/C) + hBUBR1:hBUB3:MAD2*:CDC20 complex => MCC:APC/C complex
Takes place in: cytosol
In the direct inhibition model, association of the MCC with APCC results in the inactivation of APC/C. However, the affinity between MCC and APC/C is not high, so that the inhibition is readily reversible. The role of unattached kinetochores is to sensitize the APC/C to prolonged inhibition by the MCC.
Where:
  phosphorylated anaphase promoting complex (APC/C) = complex of UBE2C, UBE2S, ANAPC4, ANAPC10, ANAPC16, CDC16, UBE2D1, ANAPC15, ANAPC2, ANAPC1, UBE2E1, ANAPC7, CDC27, CDC23, Cdc26, ANAPC11, ANAPC5
  MCC:APC/C complex = complex of phosphorylated anaphase promoting complex (APC/C), hBUBR1:hBUB3:MAD2*:CDC20 complex
PMID: 11535616
Leads on, in another pathway, to: Association of Nek2A with MCC:APC/C; Activation of APC/C:Cdc20 by dissociation of Cdc20:phospho-APC/C from Cdc20:phospho-APC/C:Mad2:Bub3:BubR1; Association of Cyclin A with the APC/C; Ubiquitination of Cyclin A by APC/C:Cdc20 complex

Members (21): ANAPC1, ANAPC10, ANAPC11, ANAPC15, ANAPC16, ANAPC2, ANAPC4, ANAPC5, ANAPC7, BUB1B, BUB3, CDC16, CDC20, CDC23, CDC26, CDC27, MAD2L1, UBE2C, UBE2D1, UBE2E1, UBE2S

Pathway: Inactivation of APC/C via direct inhibition of the APC/C complex
Reactome R-HSA-141430

Parent pathway: Inhibition of the proteolytic activity of APC/C required for the onset of anaphase by mitotic spindle checkpoint components

In the direct inhibition model, the cytosolic Mitotic Checkpoint Complex, consisting of hBUBR1, hBUB3, Cdc20 and Mad2, directly inhibits APC/C by binding to it.
PMID: 11535616, 14593737, 9637688